Reaction: 5-amino-1-(5-phospho-D-ribosyl)imidazole formate-lyase (decarboxylating, 4-amino-2-methyl-5-phosphomethylpyrimidine-forming)
KEGG reaction R03472

## Equation
Aminoimidazole ribotide + S-Adenosyl-L-methionine <=> 4-Amino-2-methyl-5-(phosphooxymethyl)pyrimidine + 5'-Deoxyadenosine + L-Methionine + Formate + CO

## Compounds
* S-Adenosyl-L-methionine (C00019, C15H22N6O5S)
* Formate (C00058, CH2O2)
* L-Methionine (C00073, C5H11NO2S)
* CO (C00237, CO)
* Aminoimidazole ribotide (C03373, C8H14N3O7P)
* 4-Amino-2-methyl-5-(phosphooxymethyl)pyrimidine (C04556, C6H10N3O4P)
* 5'-Deoxyadenosine (C05198, C10H13N5O3)

## Substrate-product pairs
* S-Adenosyl-L-methionine / L-Methionine (RC00021)
* Aminoimidazole ribotide / 4-Amino-2-methyl-5-(phosphooxymethyl)pyrimidine (RC03251)
* Formate / Aminoimidazole ribotide (RC03252)

## Pathways
* Thiamine metabolism (map00730)
* Metabolic pathways (map01100)
* Biosynthesis of cofactors (map01240)

## Modules
* Thiamine biosynthesis, prokaryotes, AIR (+ DXP/tyrosine) => TMP/TPP (M00127)
* Thiamine biosynthesis, prokaryotes, AIR (+ DXP/glycine) => TMP/TPP (M00895)
* Thiamine biosynthesis, archaea, AIR (+ NAD+) => TMP/TPP (M00896)
* Thiamine biosynthesis, plants, AIR (+ NAD+) => TMP/thiamine/TPP (M00897)

## Enzymes
* phosphomethylpyrimidine synthase (EC 4.1.99.17)

## Orthologs
* phosphomethylpyrimidine synthase (thiC, K03147): Arabidopsis THIC; E. coli thiC

## Cross-references
* RHEA: 24843
